MNXR109578: R05430

Reaction: 2 NADH + 2 indan-1-one + O2 = 2 3,4-dihydrocoumarin + 2 NAD(+)
Not balanced or not checked.
Compounds:
- NADH (MNXM10; chebi:57945), C21H27N7O14P2, charge -2, SMILES NC(=O)C1=CN([C@@H]2O[C@H](COP(=O)([O-])OP(=O)([O-])OC[C@H]3O[C@@H](N4C=NC5=C4N=CN=C5N)[C@H](O)[C@@H]3O)[C@@H](O)[C@H]2O)C=CC1
- indan-1-one (MNXM1480; chebi:17404), C9H8O, charge 0, SMILES O=C1CCC2=CC=CC=C12
- O2 (MNXM735438; chebi:15379), O2, charge 0, SMILES O=O
- 3,4-dihydrocoumarin (MNXM2778; chebi:16151), C9H8O2, charge 0, SMILES O=C1CCC2=CC=CC=C2O1
- NAD(+) (MNXM8; chebi:57540), C21H26N7O14P2, charge -1, SMILES NC(=O)C1=CC=C[N+]([C@@H]2O[C@H](COP(=O)([O-])OP(=O)([O-])OC[C@H]3O[C@@H](N4C=NC5=C4N=CN=C5N)[C@H](O)[C@@H]3O)[C@@H](O)[C@H]2O)=C1
EC numbers: 1.14.12.-

The same reaction in each source database:
- KEGG R05430: 2 Indanone + Oxygen + 2 NADH + 2 H+ <=> 2 Dihydrocoumarin + 2 NAD+
- ModelSEED rxn03730 (R05430): 2 NADH + O2 + 2 Indanone = 2 NAD + 2 H+ + 2 Dihydrocoumarin
